# proprotein convertase subtilisin/kexin type 9
Class: enzyme
Family: S8: Subtilisin
Genes: human PCSK9; mouse Pcsk9; rat Pcsk9

Ligands:
1. Approved drug: alirocumab (antibody, binding; pKd 9.4; human)
2. Approved drug: ebronucimab (antibody, binding; human)
3. Approved drug: evolocumab (antibody, binding, selective; pKd 9.7; human)
4. Approved drug: ongericimab (antibody, binding, selective; human)
5. Approved drug: recaticimab (antibody, binding, selective; human; PMID 39387764)
6. Approved drug: tafolecimab (antibody, binding; human)
7. Approved drug: enlicitide (inhibitor, binding; pKi 11.3; human; PMID 37125593)
8. Approved drug: lerodalcibep (inhibitor, binding; pKd 10.2; human)
9. bococizumab (antibody, binding; pKd 10.0; human)
10. SBC-115,337 (inhibitor, inhibition; pIC50 6.2-6.3; human)
11. laroprovstat (inhibitor, inhibition; pKd 6.7; human)
12. compound 16 [PMID: 31653597] (binding; pKi 7.0; human; Degrader; PMID 31653597)